RHEA:40427: 1-hexadecanoyl-2-(5Z,8Z,11Z,14Z-eicosatetraenoyl)-sn-glycero-3-phosphocholine + H2O = 1-hexadecanoyl-sn-glycero-3-phosphocholine + (5Z,8Z,11Z,14Z)-eicosatetraenoate + H(+)

Left side:
- 1-hexadecanoyl-2-(5Z,8Z,11Z,14Z-eicosatetraenoyl)-sn-glycero-3-phosphocholine [1-palmitoyl-2-arachidonoyl-sn-glycero-3-phosphocholine]: CHEBI:73003; formula C44H80NO8P, charge 0; SMILES CCCCC/C=C\C/C=C\C/C=C\C/C=C\CCCC(=O)O[C@H](COC(=O)CCCCCCCCCCCCCCC)COP(=O)([O-])OCC[N+](C)(C)C
- H2O [water]: CHEBI:15377; formula H2O, charge 0; SMILES O
Right side:
- 1-hexadecanoyl-sn-glycero-3-phosphocholine: CHEBI:72998; formula C24H50NO7P, charge 0; SMILES CCCCCCCCCCCCCCCC(=O)OC[C@@H](O)COP(=O)([O-])OCC[N+](C)(C)C
- (5Z,8Z,11Z,14Z)-eicosatetraenoate [arachidonate]: CHEBI:32395; formula C20H31O2, charge -1; SMILES CCCCC/C=C\C/C=C\C/C=C\C/C=C\CCCC(=O)[O-]
- H(+) [hydron]: CHEBI:15378; formula H, charge 1; SMILES [H+]
Reaction SMILES (left to right): CCCCC/C=C\C/C=C\C/C=C\C/C=C\CCCC(=O)O[C@H](COC(=O)CCCCCCCCCCCCCCC)COP(=O)([O-])OCC[N+](C)(C)C.[H]O[H]>>CCCCCCCCCCCCCCCC(=O)OC[C@@H](O)COP(=O)([O-])OCC[N+](C)(C)C.CCCCC/C=C\C/C=C\C/C=C\C/C=C\CCCC(=O)[O-].[H+]
Status: approved, chemically balanced.
Gene Ontology function: GO:0004623 A2-type glycerophospholipase activity
Specific form of: 1-acyl-2-(5Z,8Z,11Z,14Z-eicosatetraenoyl)-sn-glycero-3-phosphocholine + H2O = a 1-acyl-sn-glycero-3-phosphocholine + (5Z,8Z,11Z,14Z)-eicosatetraenoate + H(+) (RHEA:40651)

Enzymes curated in Swiss-Prot (50 proteins, 12 organisms):
- Cricetulus griseus (Chinese hamster) (Cricetulus barabensis griseus): PLA2G6, 85/88 kDa calcium-independent phospholipase A2 (A0A3L7I2I8; physiological direction left-to-right; experimental; PMID:9079687)
- Homo sapiens (Human): PLA2G6, 85/88 kDa calcium-independent phospholipase A2 (O60733; physiological direction left-to-right; experimental; PMID:10092647, PMID:23533611); PLA2G1B, Phospholipase A2 (P04054; physiological direction left-to-right; by similarity); LCAT, Phosphatidylcholine-sterol acyltransferase (P04180; physiological direction left-to-right; experimental; PMID:14636062); PLA2G4B, Cytosolic phospholipase A2 beta (P0C869; physiological direction left-to-right; experimental; PMID:10085124, PMID:10358058); PLA2G5, Phospholipase A2 group V (P39877; physiological direction left-to-right; experimental; PMID:23533611, PMID:8300559); PLA2G4A, Cytosolic phospholipase A2 (P47712; physiological direction left-to-right; experimental; PMID:10358058, PMID:12672805, PMID:14709560, PMID:16617059, PMID:17472963, PMID:7794891); PLAAT3, Phospholipase A and acyltransferase 3 (P53816; physiological direction left-to-right; experimental; PMID:19615464, PMID:22923616); PLA2G4E, Cytosolic phospholipase A2 epsilon (Q3MJ16; physiological direction left-to-right; by similarity); PLA2G4F, Cytosolic phospholipase A2 zeta (Q68DD2; physiological direction left-to-right; experimental; PMID:29158256); PLA2G4D, Cytosolic phospholipase A2 delta (Q86XP0; physiological direction left-to-right; experimental; PMID:14709560); PNPLA8, Calcium-independent phospholipase A2-gamma (Q9NP80; physiological direction left-to-right; experimental; PMID:10744668, PMID:28442572); PLA2G3, Group 3 secretory phospholipase A2 (Q9NZ20; physiological direction left-to-right; experimental; PMID:12522102); PLA2G4C, Cytosolic phospholipase A2 gamma (Q9UP65; physiological direction left-to-right; experimental; PMID:10085124, PMID:10358058, PMID:14529291, PMID:9705332)
- Mus musculus (Mouse): Pla2g4b, Cytosolic phospholipase A2 beta (P0C871; physiological direction left-to-right; experimental; PMID:20705608); Lcat, Phosphatidylcholine-sterol acyltransferase (P16301; physiological direction left-to-right; by similarity); Pla2g4a, Cytosolic phospholipase A2 (P47713; physiological direction left-to-right; by similarity); Pla2g5, Phospholipase A2 group V (P97391; physiological direction left-to-right; by similarity); Pla2g6, 85/88 kDa calcium-independent phospholipase A2 (P97819; physiological direction left-to-right; by similarity); Pla2g4f, Cytosolic phospholipase A2 zeta (Q50L41; physiological direction left-to-right; experimental; PMID:15866882, PMID:17293613); Pla2g4e, Cytosolic phospholipase A2 epsilon (Q50L42; physiological direction left-to-right; experimental; PMID:15866882); Pla2g4d, Cytosolic phospholipase A2 delta (Q50L43; physiological direction left-to-right; experimental; PMID:15866882); Pla2g4c, Cytosolic phospholipase A2 gamma (Q64GA5; physiological direction left-to-right; by similarity); Pla2g3, Group 3 secretory phospholipase A2 (Q8BZT7; physiological direction left-to-right; by similarity); Pnpla8, Calcium-independent phospholipase A2-gamma (Q8K1N1; physiological direction left-to-right; by similarity); Plaat3, Phospholipase A and acyltransferase 3 (Q8R3U1; physiological direction left-to-right; experimental; PMID:18614531); Pla2g1b, Phospholipase A2 (Q9Z0Y2; physiological direction left-to-right; by similarity)
- Rattus norvegicus (Rat): Pnpla8, Calcium-independent phospholipase A2-gamma (D3ZRC4; physiological direction left-to-right; by similarity); Pla2g1b, Phospholipase A2 (P04055; physiological direction left-to-right; experimental; PMID:17158102); Lcat, Phosphatidylcholine-sterol acyltransferase (P18424; physiological direction left-to-right; experimental; PMID:14636062); Pla2g4a, Cytosolic phospholipase A2 (P50393; physiological direction left-to-right; by similarity); Pla2g5, Phospholipase A2 group V (P51433; physiological direction left-to-right; by similarity); Plaat3, Phospholipase A and acyltransferase 3 (P53817; physiological direction left-to-right; experimental; PMID:19047760); Pla2g6, 85/88 kDa calcium-independent phospholipase A2 (P97570; physiological direction left-to-right; by similarity)
- Bos taurus (Bovine): PLA2G4A, Cytosolic phospholipase A2 (A4IFJ5; physiological direction left-to-right; by similarity); PLA2G1B, Phospholipase A2 (P00593; physiological direction left-to-right; by similarity); PLA2G3, Group 3 secretory phospholipase A2 (Q1JPB9; physiological direction left-to-right; by similarity)
- Canis lupus familiaris (Dog) (Canis familiaris): PLA2G1B, Phospholipase A2 (P06596; physiological direction left-to-right; by similarity)
- Cavia porcellus (Guinea pig): PLA2G1B, Phospholipase A2 (P43434; physiological direction left-to-right; by similarity)
- Equus caballus (Horse): PLA2G4A, Cytosolic phospholipase A2 (O77793; physiological direction left-to-right; by similarity); PLA2G1B, Phospholipase A2 (P00594; physiological direction left-to-right; by similarity)
- Oryctolagus cuniculus (Rabbit): LCAT, Phosphatidylcholine-sterol acyltransferase (P53761; physiological direction left-to-right; by similarity); PNPLA8, Calcium-independent phospholipase A2-gamma (Q5XTS1; physiological direction left-to-right; by similarity); PLA2G1B, Phospholipase A2 (Q7M334; physiological direction left-to-right; by similarity); PLA2G4A, Cytosolic phospholipase A2 (Q9TT38; physiological direction left-to-right; by similarity)
- Ovis aries (Sheep): PLA2G1B, Phospholipase A2 (P14419; physiological direction left-to-right; by similarity)
- Pongo abelii (Sumatran orangutan) (Pongo pygmaeus abelii): PLAAT3, Phospholipase A and acyltransferase 3 (Q5R611; physiological direction left-to-right; by similarity); PLA2G4A, Cytosolic phospholipase A2 (Q5R8A5; physiological direction left-to-right; by similarity)
- Sus scrofa (Pig): PLA2G1B, Phospholipase A2, major isoenzyme (P00592; physiological direction left-to-right; by similarity); LCAT, Phosphatidylcholine-sterol acyltransferase (P30930; physiological direction left-to-right; by similarity)

Literature: PMID:16617059, PMID:8300559, PMID:12522102, PMID:14709560, PMID:18614531, PMID:17472963, PMID:10358058, PMID:19615464, PMID:22923616, PMID:17293613, PMID:9079687, PMID:23533611, PMID:10744668, PMID:17158102, PMID:12672805, PMID:19047760, PMID:15866882, PMID:14636062, PMID:10085124
